Coenzyme M Biosynthesis in Methanosarcina barkeri str. Fusaro
Subsystem of iAF692, a genome-scale metabolic model of Methanosarcina barkeri str. Fusaro. It holds 6 reactions and 2 genes.

- H+ + Phosphoenolpyruvate + Sulfite → L-sulfolactyl phosphate in the cytosol. PSLS, no gene assigned.
- H2O + L-sulfolactyl phosphate → Phosphate + Sl L c in the cytosol. PSLP, encoded by Mbar_A0511.
- 3-Sulfopyruvate + H+ → 2-sulfoacetaldehyde + CO2 in the cytosol. SPDC (EC 4.1.1.79), encoded by Mbar_A3542.
- 2-sulfoacetaldehyde + L-Cysteine → 2-(sulfomethyl)thiazolidine-4-carboxylic acid + H2O in the cytosol. SMTZS, no gene assigned.
- 2-(sulfomethyl)thiazolidine-4-carboxylic acid + H+ + NADH → NAD+ + Sulfoethylcysteine in the cytosol. SECS, no gene assigned.
- H2O + Sulfoethylcysteine → Coenzyme m + Ammonium + Pyruvate in the cytosol. COMS, no gene assigned.

Genes: Mbar_A0511, Mbar_A3542